MNXR201703: reaction in the MetaNetX namespace

Reaction: 3 Na(+) (MNXM27) [side 1] + 2,2-dimethylsuccinate (MNXM34353) [side 1] = 3 Na(+) (MNXM27) [side 2] + 2,2-dimethylsuccinate (MNXM34353) [side 2]
Mass and charge balanced. Transport between compartments.
Compounds:
- Na(+) (MNXM27; chebi:29101), Na, charge 1, SMILES [Na+]
- 2,2-dimethylsuccinate (MNXM34353; chebi:191383), C6H8O4, charge -2, SMILES CC(C)(CC(=O)[O-])C(=O)[O-]

The same reaction in each source database:
- Rhea 72287: 2,2-dimethylsuccinate(out) + 3 Na(+)(out) = 2,2-dimethylsuccinate(in) + 3 Na(+)(in)
